A human disease entry

Genes
- CTSC (cathepsin C)

Pathways
- Lysosome (hsa04142)
- Apoptosis (hsa04210)

This disease is Prepubertal periodontitis.
KEGG disease H02050
Category: Digestive system disease

Prepubertal periodontitis (PPP) is a rare and rapidly progressive disease of young children that results in destruction of the periodontal support of the primary dentition. Both autosomal dominant and recessive forms have been reported for PPP. Mutations in cathepsin C gene cause this disease.

Classification
- Human diseases in ICD-11 classification > 13 Diseases of the digestive system > Diseases or disorders of orofacial complex > DA0C  Periodontal disease

Cross-references
- ICD-11: DA0C.1
- MeSH: D010520
- OMIM: 170650

References
- Hart TC et al. Localisation of a gene for prepubertal periodontitis to chromosome 11q14 and identification of a cathepsin C gene mutation. J Med Genet 37:95-101 (2000) doi:10.1136/jmg.37.2.95
